Phenylalanine metabolism in Saccharomyces cerevisiae S288C
Subsystem of Smallbone2013 - Yeast metabolic model with modular rate law, merged with Pritchard 2002 (BioModels BIOMD0000000473), a genome-scale metabolic model of Saccharomyces cerevisiae S288C. It holds 1 reaction.
The model assigns no subsystems; reactions are grouped by the KEGG pathway of their KEGG reaction, so a group may be only a fragment of its pathway.

1. phenylalanine transaminase (r_0851)
   keto-phenylpyruvate + L-glutamate <=> 2-oxoglutarate + L-phenylalanine  (cell)
   KEGG R00694